Regulator: BARX2 (BARX homeobox 2)
Species: Homo sapiens
Database: CollecTRI2
Regulator class: DNA-binding transcription factor
Content: signed links from curated resources and from text mining of abstracts (ExTRI2); counts in brackets are statements of an increase or a decrease

Activated targets (13):
- CCND1 (cyclin D1): ExTRI2, GEREDB (2 up, 0 down); PMID 20657655
- CDH6 (cadherin 6): ExTRI2, GEREDB (3 up, 0 down); PMID 15034005, 11585719
- ESR1 (estrogen receptor 1): ExTRI2, TRRUST; PMID 16636675
- FGF12 (fibroblast growth factor 12): GOA; PMID 14744868
- GALNT4 (polypeptide N-acetylgalactosaminyltransferase 4): ExTRI2; PMID 37955776
- IGHMBP2 (immunoglobulin mu DNA binding protein 2): ExTRI2 (2 up, 0 down); PMID 19269978
- MMP9 (matrix metallopeptidase 9): ExTRI2, GEREDB (2 up, 0 down); PMID 16636675
- MYOD1 (myogenic differentiation 1): ExTRI2, GEREDB (2 up, 0 down); PMID 19269978, 12486129
- MYOG (myogenin): ExTRI2; PMID 22076929
- PHLDA3 (pleckstrin homology like domain family A member 3): ExTRI2; PMID 36965748
- SMN1 (survival of motor neuron 1, telomeric): NTNU Curated; PMID 19269978
- TIMP1 (TIMP metallopeptidase inhibitor 1): ExTRI2; PMID 16636675
- TIMP3 (TIMP metallopeptidase inhibitor 3): ExTRI2; PMID 16636675

Repressed targets (5):
- BARX2 (BARX homeobox 2): NTNU Curated; PMID 15728386
- CDH1 (cadherin 1): ExTRI2; PMID 32236603
- CDH2 (cadherin 2): ExTRI2; PMID 31236953
- NCAM1 (neural cell adhesion molecule 1): ExTRI2, GEREDB, NTNU Curated (0 up, 3 down); PMID 15034005, 10781615, 15800003
- VIM (vimentin): ExTRI2; PMID 31236953

Targets with no sign in the literature, given a positive sign by the database's default rules (7):
- L1CAM (L1 cell adhesion molecule): GEREDB; PMID 15034005
- SOX5 (SRY-box transcription factor 5): ExTRI2, GEREDB; PMID 16636675
- ACTA2 (actin alpha 2, smooth muscle): NTNU Curated; PMID 19269978
- RBM15 (RNA binding motif protein 15): ExTRI2, GEREDB; PMID 16636675
- HSPA9 (heat shock protein family A (Hsp70) member 9): GEREDB; PMID 16636675
- COL2A1 (collagen type II alpha 1 chain): ExTRI2; PMID 15800003
- AXIN2 (axin 2): ExTRI2; PMID 27144473
